MIBiG BGC0003380: Argolaphos A, Argolaphos B

Organism: Streptomyces monomycini NRRL B-24309 (NCBI taxon 371720)
Biosynthetic class: other (phosphonate)
Locus: MZ612424.1, positions 1-12939. Evidence linking the locus to the compound: Correlation of genomic and metabolomic data [doi:10.1073/pnas.1500873112]; Heterologous expression [doi:10.1021/jacs.2c00627, doi:10.1038/s41467-022-29188-6]; Enzymatic assays [doi:10.1021/jacs.2c00627, doi:10.1038/s41467-022-29188-6]
Annotation: completeness complete, quality questionable.

Compounds
- Argolaphos A: C12H27N6O6P, 382.1700 Da; SMILES OP(CNC([C@H](CCCN(O)C(N)=N)NC([C@H](C(C)C)N)=O)=O)(O)=O; structure evidence: NMR [doi:10.1021/jacs.2c00627, doi:10.1038/s41467-022-29188-6]; Mass spectrometry [doi:10.1021/jacs.2c00627, doi:10.1038/s41467-022-29188-6]; Chemical derivatisation [doi:10.1038/s41467-022-29188-6]; MS/MS [doi:10.1021/jacs.2c00627]
- Argolaphos B: C7H18N5O5P, 283.1000 Da; SMILES N[C@@H](CCCN(O)C(N)=N)C(NCP(O)(O)=O)=O; structure evidence: NMR [doi:10.1021/jacs.2c00627, doi:10.1038/s41467-022-29188-6]; Mass spectrometry [doi:10.1021/jacs.2c00627, doi:10.1038/s41467-022-29188-6]; MS/MS [doi:10.1021/jacs.2c00627]

Enzyme order: aglE->aglF->aglG->aglD->aglH+aglI->aglC->aglA => argolaphos B (N[C@@H](CCCN(O)C(N)=N)C(NCP(O)(O)=O)=O) [doi:10.1021/jacs.2c00627, doi:10.1038/s41467-022-29188-6]
Enzyme order: aglE->aglF->aglG->aglD->aglH+aglI->aglC->aglA->aglL => Argolaphos A (OP(CNC([C@H](CCCN(O)C(N)=N)NC([C@H](C(C)C)N)=O)=O)(O)=O) [doi:10.1021/jacs.2c00627, doi:10.1038/s41467-022-29188-6]

References: doi:10.1073/pnas.1500873112, doi:10.1021/jacs.2c00627, doi:10.1038/s41467-022-29188-6